LORETI_SUCROSE_ANOXIC-SEEDLING_DN
Arabidopsis thaliana, PlantGSEA

Reduced-sucrose on the anoxic response of Arabidopsis seedlings (Table S 3 PubmedID:15734908)

Collection: Literature

Genes (25):
ARGOS, AT1G29430, AT1G29500, AT1G72230, AT1G73480, AT2G18010, AT2G21180, AT2G30930, AT3G57450, AT4G10150, AT4G12510, AT4G24110, AT5G15120, AT5G39890, AT5G41400, AT5G44730, FTM1, GulLO3, LBD41, PFK6, RVE1, SAUR15, SAUR63, SUS1, SUS4
